Organism: Escherichia coli O157:H7

Sub-pathway: glutaryl-CoA from L-lysine
Step 6 of 6: Dihydrolipoyllysine-residue succinyltransferase component of 2-oxoglutarate dehydrogenase complex, gene sucB (Z0881), UniProt P0AFG7, EC 2.3.1.61
  N(6)-[(R)-dihydrolipoyl]-L-lysyl-[protein] + succinyl-CoA = N(6)-[(R)-S(8)-succinyldihydrolipoyl]-L-lysyl-[protein] + CoA [RHEA:15213]
  Cofactors: (R)-lipoate
  Function: E2 component of the 2-oxoglutarate dehydrogenase (OGDH) complex which catalyzes the second step in the conversion of 2-oxoglutarate to succinyl-CoA and CO(2).

Pathway: L-lysine degradation via saccharopine pathway (amino-acid degradation) in Escherichia coli O157:H7.
